Fh1 (MGI:MGI:95530)
GO-CAM causal activity model. Organism: Mus musculus.

Annotated activities:
- Fh1 acts causally upstream of or within homeostasis of number of cells within a tissue (occurs in loop of Henle) [mutant phenotype: PMID 17418408]
Other statements:
- Fh1 (located in mitochondrion (part of brain)) [high throughput direct assay: PMID 14651853]
- Fh1 (located in mitochondrion (part of heart)) [high throughput direct assay: PMID 14651853]
- Fh1 (located in mitochondrion (part of liver)) [high throughput direct assay: PMID 14651853]
- Fh1 (located in mitochondrion (part of metanephros)) [high throughput direct assay: PMID 14651853]
- Fh1 (located in mitochondrion) [high throughput direct assay: PMID 18614015]